MNXR160164: 3-methyl-2-oxobutanoate dehydrogenase (2-methylpropanoyl-transferring).

Reaction: (R)-lipoamide + 4-methyl-2-oxopentanoate = S 3 Methylbutanoyl dihydrolipoamide + CO2
Not balanced or not checked.
Compounds:
- (R)-lipoamide (MNXM1024; chebi:83094), C8H15NOS2, charge 0, SMILES NC(=O)CCCC[C@@H]1CCSS1
- 4-methyl-2-oxopentanoate (MNXM404; chebi:17865), C6H9O3, charge -1, SMILES CC(C)CC(=O)C(=O)[O-]
- S 3 Methylbutanoyl dihydrolipoamide (MNXM1091855; biggM:3mbutdhla)
- CO2 (MNXM13; chebi:16526), CO2, charge 0, SMILES O=C=O

The same reaction in each source database:
- BiGG ODHmi (3-methyl-2-oxobutanoate dehydrogenase (2-methylpropanoyl-transferring).): CO2 CO2 + S  3 Methylbutanoyl  dihydrolipoamide C13H25NO2S2 = 4-Methyl-2-oxopentanoate + H+ + Lipoamide C8H15NOS2
